Pathway: tetrahydrofolate interconversion
Organism: Clostridium botulinum (strain Loch Maree / Type A3)

Class: One-carbon metabolism

Member: Formate--tetrahydrofolate ligase, gene fhs (CLK_2988), UniProt B1KTC6, EC 6.3.4.3
  (6S)-5,6,7,8-tetrahydrofolate + formate + ATP = (6R)-10-formyltetrahydrofolate + ADP + phosphate [RHEA:20221]
  Evidence for the pathway: by sequence model
Member: Bifunctional protein FolD, gene folD (CLK_0607), UniProt B1KZC8, EC 1.5.1.5, 3.5.4.9
  (6R)-5,10-methylene-5,6,7,8-tetrahydrofolate + NADP(+) = (6R)-5,10-methenyltetrahydrofolate + NADPH [RHEA:22812]
  (6R)-5,10-methenyltetrahydrofolate + H2O = (6R)-10-formyltetrahydrofolate + H(+) [RHEA:23700]
  Evidence for the pathway: by sequence model
Member: Serine hydroxymethyltransferase, gene glyA (CLK_1980), UniProt B1KXQ5, EC 2.1.2.1
  (6R)-5,10-methylene-5,6,7,8-tetrahydrofolate + glycine + H2O = (6S)-5,6,7,8-tetrahydrofolate + L-serine [RHEA:15481]
  Cofactors: pyridoxal 5'-phosphate
  Location: Cytoplasm
  Function: Catalyzes the reversible interconversion of serine and glycine with tetrahydrofolate (THF) serving as the one-carbon carrier. This reaction serves as the major source of one-carbon groups required for the biosynthesis of purines, thymidylate, methionine, and other important biomolecules. Also exhibits THF-independent aldolase activity toward beta-hydroxyamino acids, producing glycine and aldehydes, via a retro-aldol mechanism.
  Evidence for the pathway: by sequence model
